# N(G),N(G)-dimethylarginine dimethylaminohydrolase 2 (gene DDAH2, UniProt O95865, HMDBP00768, locus 6p21.3); also called DDAH-2, DDAHII, Dimethylargininase-2, Dimethylarginine dimethylaminohydrolase 2, Protein G6a, S-phase protein

Organism: Homo sapiens
Type: enzyme
EC: 3.-.-.-
Location: Cytoplasmic
General function: Involved in hydrolase activity, acting on carbon-nitrogen (but not peptide) bonds, in linear amidines
Specific function: Hydrolyzes N(G),N(G)-dimethyl-L-arginine (ADMA) and N(G)-monomethyl-L-arginine (MMA) which act as inhibitors of NOS. Has therefore a role in the regulation of nitric oxide generation.
Domains: Amidinotransf (PF02274)

## Associated metabolites
Dimethylamine; Citrulline (PMID 10950934, 17653133); Asymmetric dimethylarginine; Water

## Gene Ontology
Biological process: negative regulation of apoptotic process; arginine catabolic process; positive regulation of nitric oxide biosynthetic process; nitric oxide biosynthetic process; nitric oxide mediated signal transduction; citrulline metabolic process
Cellular component: mitochondrion
Component: cytoplasm; intracellular part; cell part
Function: hydrolase activity, acting on carbon-nitrogen (but not peptide) bonds; hydrolase activity; catalytic activity; hydrolase activity, acting on carbon-nitrogen (but not peptide) bonds, in linear amidines
Molecular function: dimethylargininase activity; amino acid binding

## References
PMID 14574404, PMID 15489334, PMID 11042152, PMID 14656967, PMID 10493931, PMID 10384126